Camsap1 (calmodulin regulated spectrin-associated protein 1)
Mus musculus, PhosphoSitePlus regulatory sites

Protein type: Unknown function
UniProt: A2AHC3

Modified sites with a known effect (1):
- S1464 phosphorylation: PIIHNAIsHCCLAGK | domain CAMSAP_CKK | process: cell differentiation, induced; cytoskeletal reorganization | PMID 32839317
